Reaction: (2E,7Z)-tetradecadienoyl-CoA (MNXM163954) + H2O (WATER) = (3S)-hydroxy-(7Z)-tetradecenoyl-CoA (MNXM164007)
Mass and charge balanced.
Compounds:
- (2E,7Z)-tetradecadienoyl-CoA (MNXM163954; chebi:232680), C35H54N7O17P3S, charge -4, SMILES CCCCCC/C=C\CCC/C=C/C(=O)SCCNC(=O)CCNC(=O)[C@H](O)C(C)(C)COP(=O)([O-])OP(=O)([O-])OC[C@H]1O[C@@H](N2C=NC3=C2N=CN=C3N)[C@H](O)[C@@H]1OP(=O)([O-])[O-]
- H2O (WATER; mnx:WATER), H2O, charge 0, SMILES [H]O[H]
- (3S)-hydroxy-(7Z)-tetradecenoyl-CoA (MNXM164007; chebi:231719), C35H56N7O18P3S, charge -4, SMILES CCCCCC/C=C\CCC[C@H](O)CC(=O)SCCNC(=O)CCNC(=O)[C@H](O)C(C)(C)COP(=O)([O-])OP(=O)([O-])OC[C@H]1O[C@@H](N2C=NC3=C2N=CN=C3N)[C@H](O)[C@@H]1OP(=O)([O-])[O-]

The same reaction in each source database:
- MetaCyc: (S)-3-hydroxy-(7Z)-tetradecenoyl-CoA <=> (2E,7Z)-tetradec-2,7-enoyl-CoA + H2O
- ModelSEED: (S)-3-hydroxy-(7Z)-tetradecenoyl-CoA = H2O + (2E,7Z)-tetradecenoyl-CoA
- VMH: Water + trans,cis-myristo-2,7-dienoyl-CoA => cis-(3S)-hydroxytetradec-7-enoyl-CoA

Names: enoyl-CoA hydratase
EC numbers: 4.2.1.17 (enoyl-CoA hydratase)
Source identifiers: MetaCyc RXN-17793, ModelSEED rxn45966, VMH RE2920M, VMH RE2920X
MetaNetX MNXR121168
